Proteins that act on one lipid class, from SwissLipids.
SMILES: O1[C@@H]([C@@H]([C@@H]([C@H]([C@@H]1OC[C@@H](CO*)O*)O)O)O)CO

Proteins acting on it or on its members in Homo sapiens (Human): PNLIPRP2 (Pancreatic lipase-related protein 2)
Proteins acting on it or on its members in Cavia porcellus (Guinea pig): PNLIPRP2 (Pancreatic lipase-related protein 2)

Together, these records describe long chain acyl-3-O-beta-D-galactosyl-sn-glycerol.